Combined transcriptome and metabolome integrated analysis of Acer mandshuricum to reveal candidate genes involved in anthocyanin accumulation
Combined transcriptome and metabolome integrated analysis of Acer mandshuricum to reveal candidate genes involved in anthocyanin accumulation. Shikai Zhang, et al. Sci Rep. 2021;11:23148. PMC8633053, F6

Modulation of phenylpropanoid, flavonoid, and anthocyanidin biosynthesis pathway genes during leaf color change in A. mandshuricum. Reconstruction of the phenylpropanoid, flavonoid and anthocyanidin biosynthetic pathways with differentially expressed structural genes. The heat map displays down-regulated and up-regulated structural genes.
